IGL (immunoglobulin lambda locus)
Signalling relations curated in SPIKE. Organism: Homo sapiens.

Interacts with: UBQLN4 (Y2H) [PMID 17145710]; SGTA (Y2H) [PMID 17145710]; UBQLN1 (Y2H) [PMID 17145710]